MNXR172907: trans-aconitate 2-methyltransferase

Reaction: S-adenosyl-L-homocysteine + Unknown = (S)-S-adenosyl-L-methionine + D-threo-isocitrate
Not balanced or not checked.
Compounds:
- S-adenosyl-L-homocysteine (MNXM1102167; chebi:57856), C14H20N6O5S, charge 0, SMILES NC1=NC=NC2=C1N=CN2[C@@H]1O[C@H](CSCC[C@H]([NH3+])C(=O)[O-])[C@@H](O)[C@H]1O
- Unknown (MNXM1104963; sabiorkM:7)
- (S)-S-adenosyl-L-methionine (MNXM1363766; chebi:142094), C15H23N6O5S, charge 1, SMILES C[S@@+](CC[C@H]([NH3+])C(=O)[O-])C[C@H]1O[C@@H](N2C=NC3=C2N=CN=C3N)[C@H](O)[C@@H]1O
- D-threo-isocitrate (MNXM162; chebi:15562), C6H5O7, charge -3, SMILES O=C([O-])C[C@H](C(=O)[O-])[C@@H](O)C(=O)[O-]
EC numbers: 2.1.1.144 (trans-aconitate 2-methyltransferase); 2.1.1.145 (trans-aconitate 3-methyltransferase)

The same reaction in each source database:
- SABIO-RK 15134: S-Adenosyl-L-methionine + D-threo-Isocitrate = Unknown + S-Adenosyl-L-homocysteine
